High-throughput cluster 138
Organism: Saccharomyces cerevisiae S288C
Source: YHTP2008, clusters from affinity purification and mass spectrometry

Subunits:
- PSR1
- PSR2
- WHI2

Related known complex: Psr1p-Whi2p complex